Transcription factor: HHEX (hematopoietically expressed homeobox)
Species: Homo sapiens
Database: TRRUST v2
Content: regulatory links found by sentence-based text mining and checked by hand

Activated targets (2):
- HNF4A (hepatocyte nuclear factor 4 alpha): PMID 22068426
- SLC5A5 (solute carrier family 5 member 5): PMID 16854221

Targets, direction not stated (1):
- TLE1 (TLE family member 1, transcriptional corepressor): PMID 15187083
